Drug: Xylitol (JP18/NF)
KEGG drug D00061
Also called: Klinit (TN)

[Properties]
  Formula: C5H12O5
  Exact mass: 152.0685
  Mol weight: 152.15

[Efficacy]
  Pharmaceutic aid (vehicle, sweetener), Supplement (nutrient)

[Classification]
  Therapeutic category of drugs in Japan > 3  Agents affecting metabolism > 32  Nutrients, tonics > 323  Saccharide preparations > 3234  Xylitols
  Drugs listed in the Japanese Pharmacopoeia > Chemicals

[Comment]
  Same as: C00379
  Therapeutic category: 3234
  Product: D00061<JP>

[Cross-references]
  CAS: 87-99-0
  PubChem: 7847129
  PDB-CCD: RB0[PDBj] XYL[PDBj]
  LigandBox: D00061
  NIKKAJI: J3.905E
